A KEGG ortholog group

[Functional classification]
KEGG Orthology (KO) > Not Included in Pathway or Brite > Unclassified: metabolism > Carbohydrate metabolism

The ortholog described above: bacillithiol synthase
KEGG ortholog K22136
Symbol: bshC

[Genes in model organisms]
Bacillus subtilis subsp. subtilis 168: yllA

[Cross-references]
COG: COG4365

[References]
Gaballa A et al. Biosynthesis and functions of bacillithiol, a major low-molecular-weight thiol in Bacilli. Proc Natl Acad Sci U S A 107:6482-6 (2010) doi:10.1073/pnas.1000928107
Fang Z et al. Cross-functionalities of Bacillus deacetylases involved in bacillithiol biosynthesis and bacillithiol-S-conjugate detoxification pathways. Biochem J 454:239-47 (2013) doi:10.1042/BJ20130415
